aminopropanol phosphate biosynthesis II (MetaCyc pathway)

5 reactions in ModelSEED biochemistry, ordered through shared intermediates.

1. NAD + L-Threonine <=> NADH + H+ + L-2-Amino-acetoacetate
  L-threonine:NAD+ oxidoreductase, rxn01068; EC 1.1.1.103; dG'0 8.7 +/- 0.7 kcal/mol (eQuilibrator)
2. H+ + L-2-Amino-acetoacetate => CO2 + Aminoacetone
  R03758, rxn02666; dG'0 -3.1 +/- 0.9 kcal/mol (Group contribution)
3. NAD + 1-Aminopropan-2-ol <=> NADH + H+ + Aminoacetone
  (R)-aminopropanol dehydrogenase, rxn19164; EC 1.1.1.75; dG'0 6.3 +/- 0.3 kcal/mol (eQuilibrator)
4. ATP + 1-Aminopropan-2-ol <=> ADP + H+ + (R)-1-Aminopropan-2-yl phosphate
  RXN-8627.c, rxn10439; dG'0 -0.9 +/- 0.4 kcal/mol (eQuilibrator)
5. ATP + 1-Aminopropan-2-ol <=> ADP + H+ + (R)-1-Aminopropan-2-yl phosphate
  unnamed reaction, rxn46991; dG'0 -0.9 +/- 0.4 kcal/mol (eQuilibrator)

Classes: Aminopropanol Phosphate Biosynthesis; Cobamide de novo Biosynthesis; Cobamide Biosynthesis; Vitamin Biosynthesis; Cofactor, Prosthetic Group, Electron Carrier, and Vitamin Biosynthesis